Curated chemical-gene interactions, Comparative Toxicogenomics Database
Organism: Homo sapiens

The compound results in increased expression of mRNA:
- CYP1A2, CYP2A6, CYP2B6, CYP3A4, NR1I2 (PMID 22310298)

The compound results in increased activity of protein:
- CYP1A2, CYP2B6, CYP3A4 (PMID 22310298)
- NR1I2 (PMID 16565514)

The compound results in decreased activity of protein:
- CYP2C9, CYP2D6, CYP3A4 (PMID 18420780)
- CYP2E1 (PMID 22634058)

Interactions in context:
- the compound inhibits the reaction [CYP2E1 protein results in increased hydroxylation of Chlorzoxazone] (PMID 22634058)

Effects on cell and tissue processes:
- the compound inhibits the reaction [Testosterone results in increased androgen receptor signaling pathway] (PMID 19368227)
- the compound results in increased developmental growth, in Musculoskeletal System (PMID 31708466)
- the compound inhibits the reaction [CGB3 protein results in increased ovulation from ovarian follicle], in Ovarian Follicle (PMID 19368227)
- the compound inhibits the reaction [Estradiol results in increased positive regulation of intracellular estrogen receptor signaling pathway] (PMID 19368227)

Compound: isoproturon (MeSH C028904)
